EC 4.2.3.199: (-)-5-epieremophilene synthase

Class: Lyases (EC 4.-.-.-) > Carbon-oxygen lyases (EC 4.2.-.-) > Acting on phosphates (EC 4.2.3.-)
Reaction catalysed:
- (2E,6E)-farnesyl diphosphate = (-)-5-epi-eremophilene + diphosphate
Rhea reactions: (2E,6E)-farnesyl diphosphate = (-)-5-epi-eremophilene + diphosphate (RHEA:58168)
Comments:
- The plant Salvia miltiorrhiza (danshen) produces three different forms of the enzyme, encoded by paralogous genes, that exhibit different spatial expression patterns and respond differently to hormone treatment.
Cofactors recorded on its proteins: Mg(2+) (3)
Pathways recorded on its proteins:
- Secondary metabolite biosynthesis; terpenoid biosynthesis (3)

Swiss-Prot proteins (3 in 1 organisms):
- Salvia miltiorrhiza (Chinese sage): STPS1 (A0A1W6GW32), STPS2 (A0A1W6GW06), STPS3 (A0A1W6GW18)
